Possible Homo sapiens genes, matched automatically to the figure's text: CDK6, CDK4, MDM2, MYC

Caption: Representative scheme of the mechanisms involved in the induction of cell cycle arrest and senescence.MPM cell lines are frequently deleted in CDKN2A/ARF gene, coding for both p16INK4a and p14ARF. (A) Palbociclib treatment, by inhibiting cyclin D1/CDK4/6 complexes, impeded Rb hyper-phosphorylation, preventing E2F release and the consequent induction of E2F induced genes, as myc. By binding to p21 promoter, myc inhibited p21 gene transcription and expression. Under palbociclib treatment this mechanism was lost and p21 accumulated, inducing cell cycle arrest and senescence. On the other hand, the loss of the MDM2-inhibitor p14ARF hindered the accumulation of p53. Moreover, the inhibition of CDK4/6 determined by palbociclib treatment, by increasing p-AKT level, induced the accumulation of p-MDM2 that, as a consequence, promoted p53 degradation.(B) The sequential combined treatment with palbociclib and PI3K inhibitors, by blocking the PI3K pathway, inhibited AKT and strongly down-regulated p-MDM2, thus allowing p53 accumulation and the induction of cellular senescence.
Paper: Combined Inhibition of CDK4/6 and PI3K/AKT/mTOR Pathways Induces a Synergistic Anti-Tumor Effect in Malignant Pleural Mesothelioma Cells. Mara A. Bonelli, et al. Neoplasia. 2017 Aug;19(8):637-648. PMC5508477, Figure 6
Pathway figure: Representative scheme of the mechanisms involved in the induction of cell cycle arrest and senescence.MPM cell lines are frequently deleted in CDKN2A/ARF gene, coding for both p16INK4a and p14ARF
